Organism: Homo sapiens
Source: CollecTRI2
Regulator class: DNA-binding transcription factor
Content: signed links from curated resources and from text mining of abstracts (ExTRI2); counts in brackets are statements of an increase or a decrease

Activated targets (4):
- AICDA (activation induced cytidine deaminase): ExTRI2 (14 up, 0 down); PMID 23181381, 21585311, 19363484, 23178148, 32265934, 18197815, 23181348
- CD14 (CD14 molecule): ExTRI2, GEREDB (4 up, 0 down); PMID 16019559
- IGHD (immunoglobulin heavy constant delta): ExTRI2 (2 up, 0 down); PMID 15252056
- SNAI1 (snail family transcriptional repressor 1): ExTRI2; PMID 32977722

Targets with no sign in the literature, given a positive sign by the database's default rules (7):
- HOXC5 (homeobox C5): ExTRI2; PMID 8660891, 1346761
- MYC (MYC proto-oncogene, bHLH transcription factor): ExTRI2; PMID 26923762
- CCNB1 (cyclin B1): ExTRI2; PMID 26923762
- TP53 (tumor protein p53): ExTRI2; PMID 26923762
- CD274 (CD274 molecule): ExTRI2; PMID 33732698
- HOXC6 (homeobox C6): ExTRI2; PMID 8660891
- MAX (MYC associated transcriptional regulator X): ExTRI2; PMID 26923762

Regulator: HOXC4 (homeobox C4)
